Reaction: NADH (MNXM10) + H(+) (MNXM1) + tetrahydrocortisol (MNXM735651) = Cortol (MNXM1103507) + NAD(+) (MNXM8)
Mass and charge balanced.
Compounds:
- NADH (MNXM10; chebi:57945), C21H27N7O14P2, charge -2, SMILES NC(=O)C1=CN([C@@H]2O[C@H](COP(=O)([O-])OP(=O)([O-])OC[C@H]3O[C@@H](N4C=NC5=C4N=CN=C5N)[C@H](O)[C@@H]3O)[C@@H](O)[C@H]2O)C=CC1
- H(+) (MNXM1; mnx:PROTON), H, charge 1, SMILES [H+]
- tetrahydrocortisol (MNXM735651; chebi:28320), C21H34O5, charge 0, SMILES C[C@]12CC[C@@H](O)C[C@H]1CC[C@@H]1[C@@H]2[C@@H](O)C[C@@]2(C)[C@H]1CC[C@]2(O)C(=O)CO
- Cortol (MNXM1103507; chebi:3898), C21H36O5, charge 0, SMILES C[C@]12CC[C@@H](O)C[C@H]1CC[C@@H]1[C@@H]2[C@@H](O)C[C@@]2(C)[C@H]1CC[C@]2(O)[C@@H](O)CO
- NAD(+) (MNXM8; chebi:57540), C21H26N7O14P2, charge -1, SMILES NC(=O)C1=CC=C[N+]([C@@H]2O[C@H](COP(=O)([O-])OP(=O)([O-])OC[C@H]3O[C@@H](N4C=NC5=C4N=CN=C5N)[C@H](O)[C@@H]3O)[C@@H](O)[C@H]2O)=C1

The same reaction in each source database:
- KEGG: Cortol + NAD+ <=> Urocortisol + NADH + H+
- ModelSEED: NAD + Cortol = NADH + H+ + Urocortisol

Names: cortol:NAD+ oxidoreductase; Cortol:NAD+ oxidoreductase; R04834; 3alpha(or 20beta)-hydroxysteroid dehydrogenase
EC numbers: 1.1.1.53 (3alpha(or 20beta)-hydroxysteroid dehydrogenase)
Source identifiers: KEGG R04834, ModelSEED rxn03304
MetaNetX MNXR109151
